mir24-1 (ZFIN:ZDB-MIRNAG-050103-11)
Organism: Danio rerio
Type: Gene Ontology causal activity model

Annotated activities:
- mir24-1 has no recorded molecular function [GO_REF:0000015]
- mir24-1 acts causally upstream of or within miRNA-mediated post-transcriptional gene silencing [PMID 11679670]
- mir24-1 acts causally upstream of or within blood vessel morphogenesis [PMID 28350988]
Other statements:
- mir24-1 has no recorded location [GO_REF:0000015]